RHEA:81123: N-acetyl-L-valine + H2O = L-valine + acetate

Left side:
- N-acetyl-L-valine [N-acetyl-L-valinate]: CHEBI:133716; formula C7H12NO3, charge -1; SMILES CC(=O)N[C@H](C(=O)[O-])C(C)C
- H2O [water]: CHEBI:15377; formula H2O, charge 0; SMILES O
Right side:
- L-valine [L-valine zwitterion]: CHEBI:57762; formula C5H11NO2, charge 0; SMILES CC(C)[C@H]([NH3+])C(=O)[O-]
- acetate: CHEBI:30089; formula C2H3O2, charge -1; SMILES CC(=O)[O-]
Reaction SMILES (left to right): CC(=O)N[C@H](C(=O)[O-])C(C)C.[H]O[H]>>CC(C)[C@H]([NH3+])C(=O)[O-].CC(=O)[O-]
Status: approved, chemically balanced.
Gene Ontology function: GO:0004046 aminoacylase activity
Specific form of: an N-acyl-L-amino acid + H2O = an L-alpha-amino acid + a carboxylate (RHEA:15565)

Enzymes curated in Swiss-Prot (10 proteins, 10 organisms):
- Mus musculus (Mouse): Pter, N-acetyltaurine hydrolase (Q60866; physiological direction left-to-right; experimental; PMID:39112712)
- Bos taurus (Bovine): PTER, N-acetyltaurine hydrolase (A6QLJ8; physiological direction left-to-right; by similarity)
- Danio rerio (Zebrafish) (Brachydanio rerio): pter, N-acetyltaurine hydrolase (Q0P3Z2; physiological direction left-to-right; by similarity)
- Homo sapiens (Human): PTER, N-acetyltaurine hydrolase (Q96BW5; physiological direction left-to-right; by similarity)
- Pongo abelii (Sumatran orangutan) (Pongo pygmaeus abelii): PTER, N-acetyltaurine hydrolase (Q5R5E9; physiological direction left-to-right; by similarity)
- Rattus norvegicus (Rat): Pter, N-acetyltaurine hydrolase (Q63530; physiological direction left-to-right; by similarity)
- Salmo salar (Atlantic salmon): pter, N-acetyltaurine hydrolase (B5X4Y9; physiological direction left-to-right; by similarity)
- Tetraodon nigroviridis (Spotted green pufferfish) (Chelonodon nigroviridis): pter, N-acetyltaurine hydrolase (Q4RWX9; physiological direction left-to-right; by similarity)
- Xenopus laevis (African clawed frog): pter, N-acetyltaurine hydrolase (Q7SZS2; physiological direction left-to-right; by similarity)
- Xenopus tropicalis (Western clawed frog) (Silurana tropicalis): pter, N-acetyltaurine hydrolase (A9JTS9; physiological direction left-to-right; by similarity)

Literature: PMID:39112712
